Reaction: PMF [side 1] + stachyose [side 1] = PMF [side 2] + stachyose [side 2]
Mass and charge balanced. Transport between compartments.

The same reaction in each source database:
- ModelSEED: H+ [outside] + Stachyose [outside] = H+ [inside] + Stachyose [inside]

Names: TRANS-RXNAVI-26524.ce.brachyexp.CPD-170_CPD-170; Stachyose transport in via proton symport

Source identifiers: ModelSEED rxn05693
MetaNetX MNXR134983
